Caption: PGE2 formation and its signal transduction pathways. Arachidonic acid (AA) is transformed into unstable intermediate PGG2, which is promptly converted into PGH2 by cyclooxygenases (COXs). PGE2 is generated from PGH2 by cytosolic PGE2 synthase (cPGES) and membrane-bound PGE2 synthase-1 and -2 (mPGEs-1 and -2). Cytosolic PGES is mainly involved in COX-1, mPGES-1, however, is preferentially coupled with COX-2, and mPGES-2 is linked with both COX-1 and COX-2. Once synthesized, PGE2 diffuses immediately and activates its specific membrane receptors (EP1–4), which belong to the family of seven transmembrane-segment G-protein-coupled receptors. EP1 receptors couple with the Gq-phospholipase C(PLC)-inositol trisphosphate (IP3) pathway and its activation results in the release of intracellular Ca2+. EP2 and EP4 receptors couple with the Gs-adenylyl cyclase (AC)-cAMP-protein kinase A (PKA) pathway. EP3 couples with a pertussis toxin–sensitive Gi protein to inhibit AC resulting in a decrease in cAMP.
Paper: Cyclooxygenase-2 in Synaptic Signaling. Hongwei Yang, et al. Curr Pharm Des. ;14(14):1443-1451. PMC2561288, F1
Pathway figure: PGE2 formation and its signal transduction pathways
